Automatic matches of the figure's words to Homo sapiens gene names (unchecked): NPR1, INA, TF

Caption: A model for INA (SA)-induced transcriptional reprogramming through genome-wide targeting of NPR1 and subsequent transcriptional cascades. Based on the targeting activities of NPR1 and HAC1 onto chromatin before and after INA treatment, NPR1 targets might be classified into four groups. The first group of the NPR1 targets, which includes the majority of the NPR1 targets, might be pre-targeted by HAC1 in the basal state probably through transcription factor(s) binding to the G-box motif. INA (SA)-dependent NPR1 targeting to these HAC1 pre-targets causes an increase in H3Ac level and transcriptional activation. Increased expression of transcription factor (TF)-encoding genes, which constitute the largest subgroup within the first group, triggers transcriptional cascades and subsequent activation of thousands of defense genes. Genes involved in defense responses other than transcriptional regulation are also included in the first group. In the second group of the NPR1 targets, the HAC-NPR1-TGA complex might be pre-targeted in the basal state, while NPR1 enrichment and H3Ac levels increase upon INA (SA) signaling. These NPR1 pre-targets, which mostly encode TFs, are rapidly and robustly induced upon INA (SA) signaling and allow for fast and extensive transcriptional cascades. In the third group of the NPR1 targets, which generally constitutes defense genes not encoding TFs, the HAC-NPR1-TGA complex might be targeted in an INA (SA)-dependent manner and causes transcriptional activation along with increased H3Ac levels. In the fourth group of the NPR1 targets, which is composed of genes not in the SA-triggered immunity pathway, NPR1 is targeted independently of HAC1 upon INA (SA) signaling and results in the transcriptional activation of subset of the target genes. In all cases, TGAs might target the majority of the NPR1 targets by binding to the TGA or G-box motifs independently of INA (SA) signaling.
Paper: Genomic overview of INA-induced NPR1 targeting and transcriptional cascades in Arabidopsis. Se-Hun Yun, et al. Nucleic Acids Res. 2024 Apr 24;52(7):3572-3588. PMC11039990, F7
Pathway figure: Genomic overview of INA-induced NPR1 targeting and transcriptional cascades in Arabidopsis
